Pathway figure: Molecular mechanisms of short-term depression in the hypoxic ventilatory response
Paper: Time Domains of the Hypoxic Ventilatory Response and Their Molecular Basis. Matthew E. Pamenter, et al. Compr Physiol. ;6(3):1345-1385. PMC4934681, Figure 4
Possible Homo sapiens genes, matched automatically to the figure's text: PRKCD, PRKD3, PRKCB, GRIN2B, PRKCA, GRIN2D, PRKCG, PRKCH, GRIN2A, GRIN2C, PRKCQ, PRKCZ, ZAP70, PRKCE, PRKCI, GRIN3A, GRIN3B, HTR2A, HTR2C, GRIN1, SLC2A1

Caption: Molecular mechanisms of STD. Acute hypoxia of seconds to minutes can lead to a short-term decrease in breathing frequency via an incompletely understood pathway. (A) Acute hypoxia induces activation of serotonin (5-HT) type 2A and 2C receptors and/or α2-adrenoreceptors within the noradrenergic A5 cell group. Activation of 5-HT2A/2C or α2-adrenoreceptors modulates glutamatergic NMDARs via an unknown pathway, and presumably decreases NMDAR activation. (B) Physiologically, activation of this pathway leads to decreased phrenic nerve activity and decreased ventilation (due to reduced breathing frequency); reprinted with permission ().
